A biochemical reaction

Equation:
4-Methylthiobutanaldoxime + [Reduced NADPH---hemoprotein reductase] + Glutathione + Oxygen <=> (E)-1-(Glutathione-S-yl)-omega-(methylthio)butylhydroximate + [Oxidized NADPH---hemoprotein reductase] + 2 H2O

This reaction is 4-methylthiobutanaldoxime,[reduced NADPH---hemoprotein reductase]:oxygen oxidoreductase (N-hydroxylating).
KEGG reaction R13789
